Organism: Drosophila melanogaster (Fruit fly)

Sub-pathway: isopentenyl diphosphate from (R)-mevalonate
Step 2 of 3: Phosphomevalonate kinase, gene Pmvk, UniProt Q9VIT2, EC 2.7.4.2
  (R)-5-phosphomevalonate + ATP = (R)-5-diphosphomevalonate + ADP [RHEA:16341]
  Location: Cytoplasm, cytosol

Pathway: isopentenyl diphosphate biosynthesis via mevalonate pathway (isoprenoid biosynthesis) in Drosophila melanogaster (Fruit fly).
